Organism: Stachybotrys sp. g12
Core enzymes: HR-PKS, PT (DMATS)

Genes, in cluster order
- strA (BDX35601.1): polyketide synthase StrA
- strB (BDX35602.1): short-chain dehydrogenase/reductase StrB
- strC (BDX35603.1): cupin domain-containing protein StrC
- strD (BDX35604.1): short-chain dehydrogenase/reductase StrD
- strE (BDX35605.1): cupin domain-containing protein StrE
- strF (BDX35606.1): cytochrome P450 monooxygenase StrF
- strG (BDX35607.1): cytochrome P450 monooxygenase StrG
- strH (BDX35608.1): short-chain dehydrogenase/reductase StrH
- strI (BDX35609.1): DMATS-type prenyltransferase StrI
- strJ (BDX35610.1): FAD-linked oxidoreductase StrJ
- strK (BDX35611.1): short-chain dehydrogenase/reductase StrK
- strL (BDX35612.1): transcription factor StrL
- strM (BDX35613.1): short-chain dehydrogenase/reductase StrM
- strN (BDX35614.1): FAD-dependent monooxygenase StrN
- strO (BDX35615.1): transcription factor StrO
- strP (BDX35616.1): short-chain dehydrogenase/reductase StrP
- strQ (BDX35617.1): FAD-linked oxidoreductase StrQ
- strR (BDX35618.1): short-chain dehydrogenase/reductase StrR

References: PMID 37172192, doi:10.1021/jacs.3c02011

The cluster makes stachysalicyloids (FunBGCs FBGC00660).